EIF4A3: innate immunity interactions
Curated in InnateDB. Organism: Homo sapiens.

- BMI1 physically associates with EIF4A3 (physical association). coimmunoprecipitation, epithelial cell, prostate gland, PMID 24457600
- EEB physically associates with EIF4A3 (physical association). anti bait coimmunoprecipitation, epithelial cell, prostate gland, PMID 24457600
- RNF2 (RING1B) physically associates with EIF4A3 (physical association). anti bait coimmunoprecipitation, epithelial cell, prostate gland, PMID 24457600